DUMP biosynthesis in Salinispora arenicola (strain CNS-205)

Class: Pyrimidine metabolism

Sub-pathway: dUMP from dCTP
Step 1 of 1: dCTP deaminase, dUMP-forming, gene dcd (Sare_0061), UniProt A8LWH4, EC 3.5.4.30
  dCTP + 2 H2O = dUMP + NH4(+) + diphosphate [RHEA:19205]
  Evidence for the pathway: by sequence model
